Niflumic Acid
Rattus norvegicus, Comparative Toxicogenomics Database, MeSH D009544

Niflumic Acid results in decreased activity of protein:
- Faah (PMID 12751821)

Interactions in context:
- Niflumic Acid promotes the reaction [gamma-Aminobutyric Acid results in increased activity of [GABRA1 protein binds to GABRB2 protein binds to GABRG2 protein]] (PMID 27720918)
- Niflumic Acid inhibits the reaction [gamma-Aminobutyric Acid results in increased activity of [GABRA6 protein binds to GABRB2 protein binds to GABRG2 protein]] (PMID 27720918)

Effects on cell and tissue processes:
- Niflumic Acid affects the reaction [gamma-Aminobutyric Acid results in increased gamma-aminobutyric acid signaling pathway], in Oocytes (PMID 27720918)
- Niflumic Acid inhibits the reaction [[Sodium Chloride deficiency results in increased hypotonic response] which results in increased secretion of Taurine], in Hippocampus (PMID 11512036)
- Cesium inhibits the reaction [Niflumic Acid results in increased positive regulation of voltage-gated potassium channel activity involved in ventricular cardiac muscle cell action potential repolarization], in Heart Ventricles, Myocytes, Cardiac, Cells, Cultured (PMID 17303647)
- Genistein inhibits the reaction [Niflumic Acid results in increased positive regulation of voltage-gated potassium channel activity involved in ventricular cardiac muscle cell action potential repolarization], in Heart Ventricles, Myocytes, Cardiac, Cells, Cultured (PMID 17303647)
- lavendustin A inhibits the reaction [Niflumic Acid results in increased positive regulation of voltage-gated potassium channel activity involved in ventricular cardiac muscle cell action potential repolarization], in Heart Ventricles, Myocytes, Cardiac, Cells, Cultured (PMID 17303647)
- N-(2-(4-bromocinnamylamino)ethyl)-5-isoquinolinesulfonamide inhibits the reaction [Niflumic Acid results in increased positive regulation of voltage-gated potassium channel activity involved in ventricular cardiac muscle cell action potential repolarization], in Heart Ventricles, Myocytes, Cardiac, Cells, Cultured (PMID 17303647)
- Niflumic Acid results in increased positive regulation of voltage-gated potassium channel activity involved in ventricular cardiac muscle cell action potential repolarization, in Heart Ventricles, Myocytes, Cardiac, Cells, Cultured (PMID 17303647)
